mtor (ZFIN:ZDB-GENE-030131-2974)
GO-CAM causal activity model. Organism: Danio rerio.

Annotated activities:
- mtor acts causally upstream of or within digestive tract development [PMID 17222402]
- mtor acts causally upstream of or within skin development [PMID 22623957]
- mtor acts causally upstream of or within regulation of myelination [PMID 26538655]
- mtor acts causally upstream of or within positive regulation of myelination [PMID 26538655]
- mtor acts causally upstream of or within regulation of TOR signaling [PMID 26538655]